SKP1 (Homo sapiens): relations recorded in Comparative Toxicogenomics Database
This database curates links between chemicals and genes. Its gene-to-gene pairs are inferred by rule, often only because both genes are linked to the same chemical, so the cited papers may not show a direct effect.

SKP1 has its expression controlled by INS [PMID 28628672].
SKP1 has its state changed by AQP7 [PMID 11972053, 32406909]; AQP9 [PMID 11972053, 19341753, 32406909]; AS3MT [PMID 28537708, 32406909]; CTSL [PMID 23968587, 32406909]; GSTO1 [PMID 16930657, 32406909]; PNP [PMID 12928150, 19248796, 32406909]; SLCO1B1 [PMID 16479312, 32406909].
SKP1 is affected by 2,2',4,4'-Tetrabromodiphenyl ether [PMID 31675489]; 2,4,6-tribromophenol [PMID 31675489]; 2,4-dibromophenyl 2,4,6-tribromophenyl ether [PMID 31675489]; 3,3',5,5'-tetrabromobisphenol A [PMID 31675489]; 3-isobutyl-1-methyl-7H-xanthine [PMID 28628672]; 4,4'-sulfonyldiphenol [PMID 31601247]; Arsenic [PMID 19945496]; Bisphenol B [PMID 34186270]; CD437 [PMID 12958071]; CGP 52608 [PMID 28238834]; Cuprizon [PMID 34122009]; FR900359 [PMID 37730182]; N(alpha)-methyl-L-tryptophan [PMID 31054353]; Vitamin E [PMID 19244175]; arsenite(3-) [PMID 32406909]; bisphenol A [PMID 31675489]; bisphenol F [PMID 28628672]; calycosin [PMID 24455688]; cannabidiol [PMID 34122009]; carbamazepine [PMID 25979313]; clozapine [PMID 34122009]; coumarin [PMID 35688186]; cyclosporin A [PMID 25562108]; decabromodiphenyl ether [PMID 31675489]; deguelin [PMID 33512557].
SKP1 is affected by dexamethasone [PMID 28628672]; dicrotophos [PMID 28302478]; dimethylarsinous acid [PMID 20886546]; disodium selenite [PMID 18175754]; fulvestrant [PMID 31601247]; graphite [PMID 22157353]; indometacin [PMID 28628672]; ivermectin [PMID 32959892]; methylarsonous acid [PMID 19945496]; methylisothiazolinone [PMID 31629900]; paracetamol [PMID 21420995]; piroxicam [PMID 21858171]; sertraline [PMID 24865413]; sodium arsenite [PMID 19072884, 28595984]; urethane [PMID 28818685]; valproic acid [PMID 23179753, 29154799]; volatile organic compound [PMID 20823639]; zoledronic acid [PMID 28871336].
SKP1 is in a complex with G3BP1; RORA.